Aromatic acid (cpd11694) in ModelSEED biochemistry

formula CO2R, charge -1, mass 45.0

BiGG bz

Formed in:
- H2O + NAD + Aromatic aldehyde <=> NADH + H+ + Aromatic acid (rxn06006)
- H2O + O2 + Aromatic aldehyde <=> H2O2 + Aromatic acid (rxn06009, EC 1.2.3.9)
- H2O + NADP + PPi + AMP + Aromatic aldehyde <=> ATP + NADPH + H+ + Aromatic acid (rxn06010, EC 1.2.1.30)
- NADP + PPi + AMP + Aromatic aldehyde <=> ATP + NADPH + H+ + Aromatic acid (rxn14326, EC 1.2.1.30)